# Arhgap35 (Rho GTPase activating protein 35)

Organism: Mus musculus
Source: PhosphoSitePlus regulatory sites

Modified sites with a known effect (2):
- Y308 phosphorylation: ASPEYQDyVYLEGTQ | domain RhoGAP-FF1 | function: molecular association, regulation | protein binding: GTF2I (disrupted) | PMID 15629714
- Y1105 phosphorylation: RNEEENIySVPHDST | domain RhoGAP_pG1_pG2 | function: molecular association, regulation | protein binding: RASA1 (induced) | PMID 9819392

Protein type: GAP; GAP, Rac/Rho; Motility/polarity/chemotaxis; Transcription factor; Tumor suppressor
UniProt: Q91YM2
